Organism: Streptococcus sanguinis (strain SK36)

Sub-pathway: (S)-dihydroorotate from bicarbonate
Step 1 of 3: Carbamoyl phosphate synthase large chain, gene carB (SSA_1341), UniProt A3CNI5, EC 6.3.4.16, 6.3.5.5
  hydrogencarbonate + L-glutamine + 2 ATP + H2O = carbamoyl phosphate + L-glutamate + 2 ADP + phosphate + 2 H(+) [RHEA:18633]
  hydrogencarbonate + NH4(+) + 2 ATP = carbamoyl phosphate + 2 ADP + phosphate + 2 H(+) [RHEA:18029]
  Cofactors: Mg(2+), Mn(2+)
  Function: Large subunit of the glutamine-dependent carbamoyl phosphate synthetase (CPSase). CPSase catalyzes the formation of carbamoyl phosphate from the ammonia moiety of glutamine, carbonate, and phosphate donated by ATP, constituting the first step of 2 biosynthetic pathways, one leading to arginine and/or urea and the other to pyrimidine nucleotides. The large subunit (synthetase) binds the substrates ammonia (free or transferred from glutamine from the small subunit), hydrogencarbonate and ATP and carries out an ATP-coupled ligase reaction, activating hydrogencarbonate by forming carboxy phosphate which reacts with ammonia to form carbamoyl phosphate.
  Evidence for the pathway: by sequence model
Step 2 of 3: Aspartate carbamoyltransferase catalytic subunit, gene pyrB (SSA_1343), UniProt A3CNI7, EC 2.1.3.2
  carbamoyl phosphate + L-aspartate = N-carbamoyl-L-aspartate + phosphate + H(+) [RHEA:20013]
  Function: Catalyzes the condensation of carbamoyl phosphate and aspartate to form carbamoyl aspartate and inorganic phosphate, the committed step in the de novo pyrimidine nucleotide biosynthesis pathway.
  Evidence for the pathway: by sequence model

Sub-pathway: UMP from orotate
Step 1 of 2: Orotate phosphoribosyltransferase, gene pyrE (SSA_1240), UniProt A3CN88, EC 2.4.2.10
  orotidine 5'-phosphate + diphosphate = orotate + 5-phospho-alpha-D-ribose 1-diphosphate [RHEA:10380]
  Cofactors: Mg(2+)
  Evidence for the pathway: by sequence model
Step 2 of 2: Orotidine 5'-phosphate decarboxylase, gene pyrF (SSA_1241), UniProt A3CN89, EC 4.1.1.23
  orotidine 5'-phosphate + H(+) = UMP + CO2 [RHEA:11596]
  Evidence for the pathway: by sequence model

Pathway: UMP biosynthesis via de novo pathway (pyrimidine metabolism) in Streptococcus sanguinis (strain SK36).
